Pathway figure: Crosstalk between primordial follicle activation and DDR pathway
Paper: Crosstalk between PTEN/PI3K/Akt Signalling and DNA Damage in the Oocyte: Implications for Primordial Follicle Activation, Oocyte Quality and Ageing. Mila Maidarti, et al. Cells. 2020 Jan;9(1):200. PMC7016612, F3
Text mining of the figure suggests these Homo sapiens genes: KL, KIT, PTEN, PDK1, BRCA1, ATM, TSC2, TSC1, BRCA2, RAD51, RPS6, FOXO3

Caption: Crosstalk between primordial follicle activation and DDR pathway. Receptor protein tyrosine kinase (RPTK) Kit and its ligand activate phosphoinositide 3-kinase (PI3K) and as a response to this activation, the catalytic subunits of PI3K, p85 and p110, will be activated. In turn, it converts phosphatidylinositol-4,5-bisphosphate (PIP2) to phosphatidylinositol-3,4,5-bisphosphate (PIP3), which then serves as the second messenger to enable phosphoinositide-dependent kinase-1 (PDK1) activation. Phosphatase and tensin homolog deleted on chromosome 10 (PTEN) reverses this process and increases PIP2 expression. PDK1 and Akt are recruited through binding of their pleckstrin homology (PH) domains to PIP3, leading to phosphorylation of protein kinase B (Akt) by PDK1. Akt activation consequently triggers phosphorylation of forkhead box O3 (FOXO3) resulting in cytoplasmic localisation of this transcription factor. Increased in Akt activity also induces phosphorylation of mammalian target of rapamycin complex I (mTORC1) through inactivation of tuberous sclerosis complex 1 and 2 (TSC 1, 2). S6 protein kinase (S6K) activity is then upregulated and simultaneously triggers phosphorylation of ribosomal protein S6 (rpS6). Meanwhile, high intracellular levels of Akt have been reported to increase DNA damage, repress nuclear translocation of breast cancer susceptibility gene 1 (BRCA1) and compromise homologous recombination (HR) in breast cancer cells.
